Ortholog: phosphoribosyl-ATP pyrophosphohydrolase
KEGG ortholog K01523
Symbol: hisE
EC: 3.6.1.31

## Reactions catalysed
- 1-(5-Phospho-D-ribosyl)-ATP + H2O <=> Phosphoribosyl-AMP + Diphosphate (R04035)

## Pathways
- Histidine metabolism (map00340)
- Metabolic pathways (map01100)
- Biosynthesis of secondary metabolites (map01110)
- Biosynthesis of amino acids (map01230)

## Modules
- Histidine biosynthesis, PRPP => histidine (M00026)

## Functional classification
- Enzymes > 3. Hydrolases > 3.6  Acting on acid anhydrides > 3.6.1  In phosphorus-containing anhydrides > 3.6.1.31  phosphoribosyl-ATP diphosphatase

## Genes in model organisms
- Mycobacterium tuberculosis H37Rv: hisE
- Pseudomonas aeruginosa PAO1: hisE

## Cross-references
- COG: COG0140
- GO: 0004636
